Organism: Rickettsia bellii (strain RML369-C)

Member: Lipoprotein signal peptidase, gene lspA (RBE_0886), UniProt Q1RI47, EC 3.4.23.36
  Release of signal peptides from bacterial membrane prolipoproteins. Hydrolyzes -Xaa-Yaa-Zaa-|-(S,diacylglyceryl)Cys-, in which Xaa is hydrophobic (preferably Leu), and Yaa (Ala or Ser) and Zaa (Gly or Ala) have small, neutral side chains.
  Location: Cell inner membrane; Multi-pass membrane protein
  Function: This protein specifically catalyzes the removal of signal peptides from prolipoproteins.
  Evidence for the pathway: by sequence model

Pathway: lipoprotein biosynthesis (signal peptide cleavage) (protein modification) in Rickettsia bellii (strain RML369-C).
